Curated chemical-gene interactions, Comparative Toxicogenomics Database
Organism: organism not stated

The compound results in decreased activity of protein:
- BCHE, TYR (PMID 37498319)

Compound: rhoifolin (MeSH C089378)
